Ripk2-Nod2 complex
Mus musculus, CORUM

Nod2 binding to R2 and Rip2 expression are necessary for Nod2 to Induce ubiquitinylation of Nemo protein.

Functions: signaling
Purification: coimmunoprecipitation
Reference: PMID 15620648

Subunits (2):
- Nod2 (nucleotide-binding oligomerization domain containing 2): Nucleotide-binding oligomerization domain-containing protein 2
- Ripk2 (receptor (TNFRSF)-interacting serine-threonine kinase 2): Receptor-interacting serine/threonine-protein kinase 2
